Relations of Homo sapiens FOXJ2 in Comparative Toxicogenomics Database, through Pathway Commons
This database curates links between chemicals and genes. Its gene-to-gene pairs are inferred by rule, often only because both genes are linked to the same chemical, so the cited papers may not show a direct effect.

FOXJ2 has its state changed by AQP7 [PMID 11972053, 32406909]; AQP9 [PMID 11972053, 19341753, 32406909]; AS3MT [PMID 28537708, 32406909]; CTSL [PMID 23968587, 32406909]; GSTO1 [PMID 16930657, 32406909]; PNP [PMID 12928150, 19248796, 32406909]; SLCO1B1 [PMID 16479312, 32406909].
FOXJ2 is affected by (S)-colchicine [PMID 24211769]; 2-methylcholine [PMID 21179406]; Aflatoxin B2 alpha [PMID 30157460]; Resveratrol [PMID 23557933]; adenine [PMID 24211769]; all-trans-retinoic acid [PMID 23724009]; arsenite(3-) [PMID 32406909]; bis(2-ethylhexyl) phthalate [PMID 31163220]; bisphenol A [PMID 31601247]; butanal [PMID 26079696]; cadmium atom [PMID 35301059]; caffeine [PMID 35688186]; cisplatin [PMID 24211769, 27594783]; cyclosporin A [PMID 25562108]; dicrotophos [PMID 28302478]; doxorubicin [PMID 29803840]; ethyl methanesulfonate [PMID 24211769]; etoposide [PMID 24211769]; hydroxyurea [PMID 24211769]; isobutanol [PMID 29432896]; mitomycin C [PMID 24211769]; pentanal [PMID 26079696]; perfluorooctanoic acid [PMID 36326898]; tunicamycin [PMID 22378314].
FOXJ2 is in a complex with G3BP1.